Organism: Homo sapiens

Regulation collected from pathway and interaction resources:
- Binding partners, no direction known: RHOXF2 [HuRI, IntAct; PMID 25416956, 32296183]; SMN1 [HuRI, IntAct; PMID 32296183, 32814053]; VAC14 [HuRI, IntAct; PMID 25416956, 32296183]

Intercellular roles and location: intracellular

Target: KRTAP19-7
Identifier: Q3SYF9
Protein name: Keratin-associated protein 19-7